Organism: Anaeromyxobacter sp. (strain Fw109-5)

Member: tRNA-cytidine(32) 2-sulfurtransferase, gene ttcA (Anae109_0949), UniProt A7H8W2, EC 2.8.1.-
  cytidine(32) in tRNA + S-sulfanyl-L-cysteinyl-[cysteine desulfurase] + AH2 + ATP => 2-thiocytidine(32) in tRNA + L-cysteinyl-[cysteine desulfurase] + A + AMP + diphosphate + H(+) [RHEA:57048]
  Cofactors: Mg(2+), [4Fe-4S] cluster
  Location: Cytoplasm
  Evidence for the pathway: by sequence model

Pathway: tRNA modification in Anaeromyxobacter sp. (strain Fw109-5).
